enviPath rule bt0257-3855.1: Cyclic 1,2-epoxide > 1-Hydroxyaromatic

[#6:1]=[#6:2]@-[#6:3]([H])-2-[#8:6]-[#6:4]([H])-2@-[#6:5]=[#6:7]>>[#6:1]=[#6:2]-[#6:3](-[#8:6])=[#6:4]([H])-[#6:5]=[#6:7]
[#6:1]=[#6:2]@-[#6:3]([H])-2-[#8:6]-[#6:4]([H])-2@-[#6:5]=[#6:7]
[#6:1]=[#6:2]-[#6:3](-[#8:6])=[#6:4]([H])-[#6:5]=[#6:7]